Organism: Homo sapiens
Source: Surfaceome, subclasses

Members (4):
- SLC15A1, SLC15A2, SLC15A3, SLC15A4

Category: MFS;SLC;SLC15